# MET+PLXNB1
Organism: Homo sapiens

Receptors in cell-cell communication lists:
- SEMA4D (Semaphorin-4D): listed by Baccin 2019 (via LIANA)